biocytin (Homo sapiens): relations recorded in Recon X
Pathway Commons derived these pairs by rule from the database's reactions. Any PMIDs belong to those reactions, and may not test the pair.

biocytin is used to produce L-lysinium(1+) [PMID 5867120, 6883721, 7509806, 7758201, 8001986, 8593541 and 4 more]; biotin [PMID 5867120, 6883721, 7509806, 7758201, 8001986, 8593541 and 4 more].